Ortholog: neuron-specific calcium-binding protein hippocalcin
KEGG ortholog K23846
Symbol: HPCA

## Diseases
* Primary dystonia (H00831)

## Functional classification
* KEGG Orthology (KO) > Brite Hierarchies > Protein families: signaling and cellular processes > Domain-containing proteins not elsewhere classified
* Domain-containing proteins not elsewhere classified > EF-hand domain-containing proteins > Calcium binding proteins

## Genes in model organisms
* Homo sapiens (human): HPCA
* Mus musculus (house mouse): Hpca
* Rattus norvegicus (rat): Hpca

## References
* Takamatsu K et al. Molecular cloning of human hippocalcin cDNA and chromosomal mapping of its gene. Biochem Biophys Res Commun 200:606-11 (1994) PMID:8166736
